MNXR130384: beta-N-acetylhexosaminidase

Reaction: 2-Acetamido-2-deoxy-beta-D-glucopyranoside + 4-methylumbelliferone = 4-Methylumbelliferyl-2-acetamido-2-deoxy-beta-D-glucopyranoside + H2O
Not balanced or not checked.
EC numbers: 3.2.1.52 (beta-N-acetylhexosaminidase)

The same reaction in each source database:
- SABIO-RK 11287: H2O + 4-Methylumbelliferyl-2-acetamido-2-deoxy-beta-D-glucopyranoside = 4-Methylumbelliferone + 2-Acetamido-2-deoxy-beta-D-glucopyranoside
